Ziram
Gallus gallus, Comparative Toxicogenomics Database, MeSH D015039

Ziram results in decreased activity of protein:
- DBH (PMID 6420938)
